Relationship between the non-canonical NFKB pathway and cardiovascular diseases
Targeting NF-κB Signaling with Natural Products: A Promising Therapeutic Strategy for Cardiovascular Diseases. Rui Liu, et al. Biomolecules. 2026 Apr;16(4). PMC13113022, F2

The relationship between the non-canonical NF-κB pathway and cardiovascular diseases. (A) Key signaling steps in the non-canonical NF-κB pathway: NIK stabilization promotes the phosphorylation of the p100 precursor, which is mediated by IKKα. Then, it leads to p100 processing into the mature p52 subunit. p52 with RelB forms a heterodimer and does downstream transcription. (B) The results of pathway activation are to induce inflammation and promote chronic endothelial activation and vascular remodeling. This will cause cardiovascular diseases

Text mining of the figure suggests these Homo sapiens genes: MAP3K14, MAP4K4, NFKB2, RELA, RELB, REL, CUX1, OAS3, PMEL, SART3, TPX2, SND1, ASCC2, CHUK, FKBP4, GTF2H4, PMPCB, PSIP1, H3P42
